DTTP biosynthesis in Rickettsia conorii (strain ATCC VR-613 / Malish 7)

Class: Pyrimidine metabolism

Member: Flavin-dependent thymidylate synthase, gene thyX (RC0405), UniProt Q92IL5, EC 2.1.1.148
  dUMP + (6R)-5,10-methylene-5,6,7,8-tetrahydrofolate + NADPH + H(+) = dTMP + (6S)-5,6,7,8-tetrahydrofolate + NADP(+) [RHEA:29043]
  Cofactors: FAD
  Evidence for the pathway: by sequence model
